Target: TMBIM4
Organism: Homo sapiens
Identifier: Q9HC24
Protein name: Protein lifeguard 4

Regulation collected from pathway and interaction resources:
- AR (Androgen receptor) regulates transcription of TMBIM4 [HTRIdb; PMID 20610535]
- hsa-miR-125a-3p targets the mRNA of TMBIM4 [miRTarBase; PMID 36173547]

Intercellular roles and location: intracellular, peripheral, transmembrane